CHEBI:166824+CHEBI:53000+HLA-DOA+HLA-DPB1
Organism: Homo sapiens
Identifier: complex of CHEBI:166824_CHEBI:53000_P04440_P06340

Regulation collected from pathway and interaction resources:
1. LAG3 (Lymphocyte activation gene 3 protein) inhibits CHEBI:166824+CHEBI:53000+HLA-DOA+HLA-DPB1 [SIGNOR; PMID 35413245]